Kinetic measurements of one enzymatic reaction
Escherichia coli: gentamicin 3'-N-acetyltransferase (EC 2.3.1.60). Source: Substrate specificity and structure-activity relationships of gentamicin acetyltransferase I. The dependence of antibiotic resistance (PMID 681328).
  - forward direction; inhibited by Garamine; rate law Competitive inhibition; pH 7.8, 25 °C; Ki(Garamine) 3.6e-06 ± 3e-07 M, concentration(Acetyl-CoA) 6e-05 M
  - forward direction; inhibited by 2-Deoxystreptamine; rate law Competitive inhibition; pH 7.8, 25 °C; concentration(Acetyl-CoA) 6e-05 M, Ki(2-Deoxystreptamine) 0.0019 ± 0.0004 M
  - forward direction; inhibited by Kanamycin C; rate law Competitive inhibition; pH 7.8, 25 °C; concentration(Acetyl-CoA) 6e-05 M, Ki(Kanamycin C) 2.6e-05 ± 4e-06 M
  - forward direction; inhibited by Kanamycin A; rate law Competitive inhibition; pH 7.8, 25 °C; concentration(Acetyl-CoA) 6e-05 M, Ki(Kanamycin A) 9.3e-05 ± 1.8e-05 M
  - forward direction; inhibited by Lividomycin B; rate law Competitive inhibition; pH 7.8, 25 °C; concentration(Acetyl-CoA) 6e-05 M, Ki(Lividomycin B) 2e-06 ± 2e-07 M
  - forward direction; inhibited by Paromomycin 1; rate law Competitive inhibition; pH 7.8, 25 °C; concentration(Acetyl-CoA) 6e-05 M, Ki(Paromomycin 1) 8.3e-06 ± 7e-07 M
  - forward direction; inhibited by Ribostamycin sulfate; rate law Competitive inhibition; pH 7.8, 25 °C; concentration(Acetyl-CoA) 6e-05 M, Ki(Ribostamycin sulfate) 7e-05 ± 2e-06 M
  - forward direction; inhibited by Amikacin; rate law Competitive inhibition; pH 7.8, 25 °C; Ki(Amikacin) 2.4e-05 ± 7e-06 M, concentration(Acetyl-CoA) 6e-05 M
  - forward direction; inhibited by Kanamine; rate law Competitive inhibition; pH 7.8, 25 °C; concentration(Acetyl-CoA) 6e-05 M, Ki(Kanamine) 0.000208 ± 1.6e-05 M

Reaction: Acetyl-CoA + Tobramycin <-> Coenzyme A + N2'-Acetyltobramycin (SABIO-RK)